Lipoprotein biosynthesis (diacylglyceryl transfer) in Burkholderia orbicola (strain MC0-3)

Class: Protein modification

Member: Phosphatidylglycerol--prolipoprotein diacylglyceryl transferase, gene lgt (Bcenmc03_2465), UniProt B1JWU6, EC 2.5.1.145
  L-cysteinyl-[prolipoprotein] + a 1,2-diacyl-sn-glycero-3-phospho-(1'-sn-glycerol) = an S-1,2-diacyl-sn-glyceryl-L-cysteinyl-[prolipoprotein] + sn-glycerol 1-phosphate + H(+) [RHEA:56712]
  Location: Cell inner membrane; Multi-pass membrane protein
  Function: Catalyzes the transfer of the diacylglyceryl group from phosphatidylglycerol to the sulfhydryl group of the N-terminal cysteine of a prolipoprotein, the first step in the formation of mature lipoproteins.
  Evidence for the pathway: by sequence model
